Schematic diagram summarizing the mechanism
The metastasis-associated protein MTA3 promotes cardiac repair by inhibiting the fibroblast to myofibroblast transition during fibrosis. Xu Wang, et al. J Biol Chem. 2025 Aug;301(8). PMC12319557, F8

Schematic diagram summarizing the mechanism. AAV9-mediated MTA3 overexpression improves cardiac function after myocardial infarction. MTA3 supresses the fibroblast-to-myofibroblast transition during cardiac fibrosis through inhibiting p38 MAPK-E2F1 signaling pathway

Text mining of the figure suggests these Homo sapiens genes: MTA3, MAPK1, MAPK3, MAPK11, MAPK12, MAPK13, MAPK14, MAPK8, MAPK9, MAPK10, CRK, AIMP2, GRAP2, AHSA1, POLDIP2, COL6A1, COL6A2, COL6A3, COL6A5, COL6A6, COL7A1, COL8A1, COL8A2, COL9A1, COL9A2, COL9A3, COL10A1, COL11A1, COL11A2, COL12A1, COL13A1, COL14A1, COL15A1, COL16A1, COL17A1, COL18A1, COL19A1, COL20A1, COL21A1, COL22A1, COL23A1, COL24A1, COL25A1, COL26A1, COL27A1, COL28A1, COL1A1, COL1A2, COL4A1, COL4A2, COL4A3, COL4A4, COL4A5, COL4A6, COL5A1, COL5A2, COL5A3, ACTA1, E2F1, UBE2L3
